tetratriacontanal (cpd24943) in ModelSEED biochemistry

formula C34H68O, charge 0, mass 492.0; SMILES CCCCCCCCCCCCCCCCCCCCCCCCCCCCCCCCCC=O; InChIKey ZSRZISBVEUGQRU-UHFFFAOYSA-N

MetaCyc CPD-7887

Formed in:
- NADP + 1-tetratriacontanol <=> NADPH + H+ + tetratriacontanal (rxn36139, EC 1.1.1.71)
- NAD + 1-tetratriacontanol <=> NADH + H+ + tetratriacontanal (rxn36140, EC 1.1.1.71)
- O2 + 1-tetratriacontanol => H2O2 + tetratriacontanal (rxn37774)
Consumed in:
- H+ + tetratriacontanal <=> CO + Tritriacontane (rxn28935)
- H2O + NADP + tetratriacontanal => NADPH + 2 H+ + geddate (rxn36560, EC 1.2.1.5)
- H2O + NAD + tetratriacontanal => NADH + 2 H+ + geddate (rxn36561, EC 1.2.1.5)